Cd200r4 (MGI:MGI:3036289)
GO-CAM causal activity model. Organism: Mus musculus.

Annotated activities:
- Cd200r4 has protein binding; input Cd200 [physical interaction: PMID 15274657]
- Cd200r4 has signaling receptor activity [direct assay: PMID 15274657]
Other statements:
- Cd200r4 (located in external side of plasma membrane (part of bone marrow)) [direct assay: PMID 15274657]
- Cd200r4 (located in external side of plasma membrane (part of lymphocyte; part of blood)) [direct assay: PMID 15274657]
- Cd200r4 (located in external side of plasma membrane (part of spleen)) [direct assay: PMID 15274657]
- Cd200r4 (located in external side of plasma membrane (part of thymus)) [direct assay: PMID 15274657]